aureobasidin A biosynthesis

Organisms with evidence: Aureobasidium pullulans
Source: MetaCyc
The source copy stores no step order; order and directions below are inferred from shared metabolites.

Identifier: PWY-7665
Pathway class: Antibiotic Biosynthesis
Expected taxonomic range: Fungi

Steps:
1. S-adenosyl-L-methionine + an R-2-hydroxy-3-methylpentanoyl-[acp] + ATP + L-valine => an R-2-hydroxy-3-methylpentanoyl-methylvalyl-[acp] + AMP + diphosphate + 2 H+ + S-adenosyl-L-homocysteine (EC 6.3.2.-; RXN-16638)
   enzyme: R-2-hydroxy-3-methylpentanoate-methylvalyl-[acp] synthetase [Aureobasidium pullulans], encoded by aba1 (B6SF67)
   follows step 10
2. an R-2-hydroxy-3-methylpentanoyl-methylvalyl-[acp] + ATP + L-phenylalanine => an R-2-hydroxy-3-methylpentanoate-methylvaline-phenylalanyl-[acp] + AMP + diphosphate + H+ (EC 6.3.2.-; RXN-16639)
   enzyme: R-2-hydroxy-3-methylpentanoate-methylvaline-phenylalanyl-[acp] synthetase [Aureobasidium pullulans], encoded by aba1 (B6SF67)
3. S-adenosyl-L-methionine + an R-2-hydroxy-3-methylpentanoate-methylvaline-phenylalanyl-[acp] + ATP + L-phenylalanine => an R-2-hydroxy-3-methylpentanoate-methylvaline-phenylalanine-methylphenylalanyl-[acp] + AMP + diphosphate + 2 H+ + S-adenosyl-L-homocysteine (EC 6.3.2.-; RXN-16640)
   enzyme: R-2-hydroxy-3-methylpentanoate-methylvaline-phenylalanine-methylphenylalanyl-[acp] synthetase [Aureobasidium pullulans], encoded by aba1 (B6SF67)
4. an R-2-hydroxy-3-methylpentanoate-methylvaline-phenylalanine-methylphenylalanyl-[acp] + ATP + L-proline => an R-2-hydroxy-3-methylpentanoate-methylvaline-phenylalanine-methylphenylalanine-prolyl-[acp] + AMP + diphosphate + H+ (EC 6.3.2.-; RXN-16641)
   enzyme: R-2-hydroxy-3-methylpentanoate-methylvaline-phenylalanine-methylphenylalanine-prolyl-[acp] synthetase [Aureobasidium pullulans], encoded by aba1 (B6SF67)
5. an R-2-hydroxy-3-methylpentanoate-methylvaline-phenylalanine-methylphenylalanine-prolyl-[acp] + ATP + L-allo-isoleucine => an R-2-hydroxy-3-methylpentanoate-methylvaline-phenylalanine-methylphenylalanine-proline-allo-isoleucyl-[acp] + AMP + diphosphate + H+ (EC 6.3.2.-; RXN-16642)
   enzyme: R-2-hydroxy-3-methylpentanoate-methylvaline-phenylalanine-methylphenylalanine-proline-allo-isoleucyl-[acp] synthetase [Aureobasidium pullulans], encoded by aba1 (B6SF67)
6. S-adenosyl-L-methionine + an R-2-hydroxy-3-methylpentanoate-methylvaline-phenylalanine-methylphenylalanine-proline-allo-isoleucyl-[acp] + ATP + L-valine => an R-Hmp-MeVal-Phe-MePhe-Pro-alle-MeVal-[acp] + AMP + diphosphate + 2 H+ + S-adenosyl-L-homocysteine (EC 6.3.2.-; RXN-16643)
   enzyme: R-2-hydroxy-3-methylpentanoate-methylvaline-phenylalanine-methylphenylalanine-proline-allo-isoleucine-methylvalyl-[acp] synthetase [Aureobasidium pullulans], encoded by aba1 (B6SF67)
7. an R-Hmp-MeVal-Phe-MePhe-Pro-alle-MeVal-[acp] + ATP + L-leucine => an R-Hmp-MeVal-Phe-MePhe-Pro-alle-MeVal-Leu-[acp] + AMP + diphosphate + H+ (EC 6.3.2.-; RXN-16644)
   enzyme: R-2-hydroxy-3-methylpentanoate-methylvaline-phenylalanine-methylphenylalanine-proline-allo-isoleucine-methylvaline-leucyl-[acp] synthetase [Aureobasidium pullulans], encoded by aba1 (B6SF67)
8. S-adenosyl-L-methionine + an R-Hmp-MeVal-Phe-MePhe-Pro-alle-MeVal-Leu-[acp] + ATP + L-valine + NADPH + oxygen => an R-Hmp-MeVal-Phe-MePhe-Pro-alle-MeVal-Leu-MeVal-[acp] + AMP + diphosphate + S-adenosyl-L-homocysteine + NADP+ + H2O + H+ (EC 6.3.2.-; RXN-16645)
   enzyme: R-2-hydroxy-3-methylpentanoate-methylvaline-phenylalanine-methylphenylalanine-proline-allo-isoleucine-methylvaline-leucine-methylvalyl-[acp] synthetase [Aureobasidium pullulans], encoded by aba1 (B6SF67)
9. an R-Hmp-MeVal-Phe-MePhe-Pro-alle-MeVal-Leu-MeVal-[acp] => aureobasidin A + a soluble [acyl-carrier protein] (EC 6.3.2.-; RXN-16646)
   enzyme: aureobasidin A synthetase [Aureobasidium pullulans], encoded by aba1 (B6SF67)
10. (R)-2-hydroxy-3-methylpentanoate + a soluble [acyl-carrier protein] + ATP => an R-2-hydroxy-3-methylpentanoyl-[acp] + AMP + diphosphate (EC 6.3.2.-; RXN-16636)
   enzyme: aureobasidin A synthetase [Aureobasidium pullulans], encoded by aba1 (B6SF67)

Genes (1): aba1
